CERS1 (Homo sapiens): relations recorded in KEGG
Pathway Commons derived these pairs by rule from the database's reactions. Any PMIDs belong to those reactions, and may not test the pair.

CERS1 catalyses a step that follows the step catalysed by ACAA1; ACOT12; ACOT4; AWAT2; CHAT; CPT1A; CPT1B; CPT1C; CPT2; DLAT; ELOVL6; GCAT; GNPAT; GNPNAT1; LPCAT3; LPGAT1; MBOAT1; MBOAT7; SOAT1; TAFAZZIN.
CERS1 catalyses a step that precedes the step catalysed by AACS [PMID 7061490, 9872981, 12623130, 16100120, 16793762, 18165233 and 10 more]; AASDHPPT [PMID 11286508, 12815048, 16100120, 16793762, 18165233, 20502986 and 7 more]; ACAA1 [PMID 6766863, 9872981, 11330072]; AWAT2; CPT1A [PMID 9691089, 9872981]; CPT1B [PMID 9344464, 9872981]; CPT1C [PMID 9872981]; CPT2 [PMID 1528846, 9872981]; DLAT; ELOVL6; GCAT; SOAT1.